Polychlorinated Biphenyls
Luidia clathrata, Comparative Toxicogenomics Database, MeSH D011078

Polychlorinated Biphenyls results in increased expression of protein:
- CYP1A (PMID 16055170)
